Reaction: tetradecanoyl-CoA + ACP = CoA + myristoyl-[acyl-carrier protein]
Not balanced or not checked.
Compounds:
- tetradecanoyl-CoA (MNXM1104283; chebi:57385), C35H58N7O17P3S, charge -4, SMILES CCCCCCCCCCCCCC(=O)SCCNC(=O)CCNC(=O)[C@H](O)C(C)(C)COP(=O)([O-])OP(=O)([O-])OC[C@H]1O[C@@H](N2C=NC3=C2N=CN=C3N)[C@H](O)[C@@H]1OP(=O)([O-])[O-]
- ACP (MNXM740696; seedM:cpd11493)
- CoA (MNXM727276; chebi:57287), C21H32N7O16P3S, charge -4, SMILES CC(C)(COP(=O)([O-])OP(=O)([O-])OC[C@H]1O[C@@H](N2C=NC3=C2N=CN=C3N)[C@H](O)[C@@H]1OP(=O)([O-])[O-])[C@@H](O)C(=O)NCCC(=O)NCCS
- myristoyl-[acyl-carrier protein] (MNXM728548; chebi:50651), C14H27OS*, charge 0, SMILES [*]SC(=O)CCCCCCCCCCCCC

The same reaction in each source database:
- ModelSEED: CoA + Myristoyl-ACP = Myristoyl-CoA + ACP

Names: [Acyl-carrier-protein] acetyltransferase; FAS1_6_c; tetradecanoyl-ACP:[acyl-carrier-protein] transferase

Source identifiers: ModelSEED rxn05457
MetaNetX MNXR151376
